Simplified Models For Gas Exchange In The Human Lungs (CellML model)

Publication: PMID 16038941

Data from several different experiments suggest that complex interactions between the respiratory system and cardiac output exist in humans. Such interactions include the synchronisation between lung ventilation rate and the heart beat, and other examples. Mathematical models to describe the mechanisms underlying these interactions are being developed with the aim of improving our understanding of these physiological phenomena.
Historically, gas exchange in the lungs has been modelled and studied at various different levels of detail. The 2005 paper by Alona Ben-Tal described here presents a hierarchy of models of increasing complexity for gas exchange in the human lungs:
Model A: The first model represents the lung as an inflexible, single compartment (see below);
Model B: The second model represents the lung as a flexible, single compartment (see below);
Model C: The third model represents the lung as a flexible, single compartment with gas exchange (see below); and
Model D: The final model represents the respiratory system as a flexible, multi-compartmental model with gas exchange and gas transport (see below).
The models developed in this paper provide a mathematical framework which is able to link together molecular scale and whole systems scale models. As an integral part of developing this framework, two commonly made assumptions have been re-examined:
1) the hidden assumption that air flow through the mouth is equal to the rate of volume change in the lungs; and
2) the assumption that the process of oxygen binding to hemoglobin is at near equilibrium.
Conditions under which these assumptions are valid have been studied, and the models are sufficiently flexible to be able to qualitatively explain a range of physiological observations.
The models have been described here in CellML (the raw CellML descriptions of the four different Ben-Tal 2005 models can be downloaded in various formats as described in ).
The CellML files provided below represent the 2 different versions of the aforementioned models A,B,C and D.
model diagram Schematic diagram of inflexible lung model.
model diagram Schematic diagram of flexible lung model.
model diagram Schematic diagram of flexible lung model with gas exchange.
model diagram Schematic diagram of flexible lung model with gas exchange and gas transport.
The complete original paper reference is cited below:
Simplified models for gas exchange in the human lungs, Alona Ben-Tal, 2006. Journal of Theoretical Biology , 238(2), 474-495. PubMed ID: 16038941
Full text (HTML) and PDF versions of the article are available to subscribers on the Journal of Theoretical Biology website.

Component equations
  values: PA = 760 mmHg, Pm = 760 mole per second mmHg, R = 1 mmHg second per litre, E = 2.5 mmHg per litre, Do = 1.56e-05 mole per second mmHg, Dc = 0.000708 litre per second mmHg, pc = 46 mmHg, pao = 104 mmHg, po = 40 mmHg, pac = 37.5 mmHg, q = 0 litre per second, fo = 0.1368, fom = 0.21, fcm = 0, VD = 0.15 litre, VT = 0.4 litre, fc = 0.05263, sigma = 1.4e-06 mole per litre mmHg, sigma_c = 3.3e-05 mole per litre mmHg, delta = 1.0E1.9, l2 = 164000 litre per second mole, r2 = 0.12 per second, Th = 0.002 mole per litre, pw =    , Vc = 0.07 litre, f =    , h = 1.0E7.4 mole per litre
  PL = Pm - (R * omega * VT / 2 * sin(time * omega) + E * (2.5 - VT / 2 * cos(time * omega)))
  omega = 2 * 3.141 / 5
  QA = q + Dc * (pc - pac) + Do * (po - pao)
  d(PA)/dtime = Pm * E / PA * QA + delta_PL
  d(PL)/dtime = delta_PL
  d(fo)/dtime = 1 / VA * (Do * (po - pao) + qi * (foi - fo) - fo * (Dc * (pc - pac) + Do * (po - pao)))
  d(fc)/dtime = 1 / VA * (Dc * (pc - pac) + qi * (fci - fc) - fc * (Do * (po - pao) + Dc * (pc - pac)))
  foi = {fo if VT < VD; otherwise (fo * VD + fom * (VT - VD)) / VT}
  fci = {fc if VT < VD; otherwise (fc * VD + fcm * (VT - VD)) / VT}
  d(po)/dtime = Do / (sigma * Vc * (2 + 4 * Th / sigma * df_dpo)^1 * (-fo * (PA - pw) * po))
  d(pc)/dtime = Dc / (sigma_c * Vc) * (pac - pc) + delta * l2 / sigma_c * h * z - delta * r2 * pc
  d(z)/dtime = delta * r2 * sigma_c * pc - delta * l2 * h * z
  d(f)/dpo = df_dpo